arsenate detoxification V (MetaCyc pathway; reactions matched in BKMS-react)

1. D-glyceraldehyde 3-phosphate + arsenate + NAD+ = 1-arsono-3-phospho-D-glycerate + NADH + H+
   enzyme: glyceraldehyde-3-phosphate dehydrogenase (arsenate-transferring) (EC 1.2.1.107); glyceraldehyde-3-phosphate dehydrogenase (phosphorylating) (EC 1.2.1.12) [Homo sapiens GAPDHS, GAPDH; Mus musculus Gapdhs, Gapdh; Saccharomyces cerevisiae S288C TDH1, TDH2, TDH3; Escherichia coli K-12 gapA; Arabidopsis thaliana GAPC1, GAPC2, GAPCP1, GAPCP2; Bacillus subtilis subsp. subtilis str. 168 gapA]; glyceraldehyde-3-phosphate dehydrogenase (NAD(P)+) (phosphorylating) (EC 1.2.1.59) [Bacillus subtilis subsp. subtilis str. 168 gapB]; glyceraldehyde-3-phosphate dehydrogenase (NADP+) (EC 1.2.1.9) [Arabidopsis thaliana ALDH11A3]
   note: natural substrates
   ids: MetaCyc RXN1YI0-11; SABIO-RK 7042; BRENDA BR53273,BS459628
2. 1-arsono-3-phospho-D-glycerate = 1-arsono-3-phospho-D-glycerate
   enzyme: no enzyme assigned
   note: natural substrates
   ids: MetaCyc TRANS-RXN1YI0-17
Gene names in square brackets are Swiss-Prot proteins with that EC number.